MNXR184871: reaction in the MetaNetX namespace

Reaction: Diacylglycerides + Fatty-Acids = Triglyceride + H2O
Not balanced or not checked.
Compounds:
- Diacylglycerides (MNXM507760; seedM:cpd26958), C3H5O3*3, charge 0, SMILES [*]OCC(CO[*])O[*]
- Fatty-Acids (MNXM728578; seedM:cpd27058), CHO2*, charge 0, SMILES [*]C(=O)O[H]
- Triglyceride (MNXM732994; seedM:cpd11677), C6H5O6*3, charge 0, SMILES [*]C(=O)OCC(COC([*])=O)OC([*])=O
- H2O (WATER; mnx:WATER), H2O, charge 0, SMILES [H]O[H]

The same reaction in each source database:
- ModelSEED rxn42930: H2O + Triglyceride = H+ + Diacylglycerides + Fatty-Acids
